A biochemical reaction

## Equation
NADPH + H+ + Oxygen <=> NADP+ + Hydrogen peroxide

## Compounds
* NADPH (C00005, C21H30N7O17P3)
* NADP+ (C00006, C21H29N7O17P3)
* Oxygen (C00007, O2)
* Hydrogen peroxide (C00027, H2O2)
* H+ (C00080, H)

## Substrate-product pairs
* NADPH / NADP+ (RC00001)
* Oxygen / Hydrogen peroxide (RC02755)

This reaction is NADPH:oxygen oxidoreductase.
KEGG reaction R07172

## Enzymes
* NAD(P)H oxidase (H2O2-forming) (EC 1.6.3.1)

## Cross-references
* RHEA: 11263
